Drug: Eslicarbazepine (USAN/INN)
KEGG drug D09215

Properties:
Formula: C15H14N2O2
Exact mass: 254.1055
Mol weight: 254.28

Efficacy:
Anticonvulsant, Antiepileptic

Targets:
SCN1A
SCN2A
SCN3A
SCN4A
SCN5A
SCN8A
SCN9A
SCN10A
SCN11A

Pathways of the targets:
Dopaminergic synapse (hsa04728)

Interactions:
CYP inhibition: CYP2C19
CYP induction: CYP3A4

Class:
Neuropsychiatric agent
DG03199  Antiepileptic agent
DG02034  Carboxamide antiepileptic
Metabolizing enzyme inhibitor
DG01933  CYP2C19 inhibitor
Metabolizing enzyme inducer
DG02853  CYP3A/CYP3A4 inducer
DG01635  CYP3A4 inducer

Classification:
Anatomical Therapeutic Chemical (ATC) classification > N NERVOUS SYSTEM > N03 ANTIEPILEPTICS > N03A ANTIEPILEPTICS > N03AF Carboxamide derivatives > N03AF04 Eslicarbazepine
Drug groups > Neuropsychiatric agent > DG03199  Antiepileptic agent > DG02034  Carboxamide antiepileptic > DG00848  Eslicarbazepine
Drug groups > Metabolizing enzyme inhibitor > DG01933  CYP2C19 inhibitor > DG00848  Eslicarbazepine
Drug groups > Metabolizing enzyme inducer > DG02853  CYP3A/CYP3A4 inducer > DG01635  CYP3A4 inducer > DG00848  Eslicarbazepine
Target-based classification of drugs > Ion channels > Voltage-gated ion channels > Sodium channels > SCN1A
Target-based classification of drugs > Ion channels > Voltage-gated ion channels > Sodium channels > SCN2A
Target-based classification of drugs > Ion channels > Voltage-gated ion channels > Sodium channels > SCN3A
Target-based classification of drugs > Ion channels > Voltage-gated ion channels > Sodium channels > SCN4A
Target-based classification of drugs > Ion channels > Voltage-gated ion channels > Sodium channels > SCN5A
Target-based classification of drugs > Ion channels > Voltage-gated ion channels > Sodium channels > SCN8A
Target-based classification of drugs > Ion channels > Voltage-gated ion channels > Sodium channels > SCN9A
Target-based classification of drugs > Ion channels > Voltage-gated ion channels > Sodium channels > SCN10A
Target-based classification of drugs > Ion channels > Voltage-gated ion channels > Sodium channels > SCN11A
Drug metabolizing enzymes and transporters [br08309.html] > Drug metabolizing enzymes

Comment:
Carboxamide derivative
Active metabolite of oxcarbazepine
ATC code: N03AF04
Chemical structure group: DG00848
Product (DG00848): D09612<US>

Cross-references:
CAS: 104746-04-5
PubChem: 96025895
LigandBox: D09215
